Role of stathmin in thrombin-induced endothelial barrier dysfunction and acute lung injury
Novel role of stathmin in microtubule-dependent control of endothelial permeability. Xinyong Tian, et al. FASEB J. 2012 Sep;26(9):3862-3874. PMC3425818, Figure 10

Role of stathmin in thrombin-induced endothelial barrier dysfunction and acute lung injury. Thrombin stimulation decreases the pool of phosphorylated stathmin, which leads to stathmin-dependent microtubule disassembly, activation of microtubule-released Rho-specific GEF-H1, and stimulation of Rho-dependent pathway of endothelial permeability. This pathway involves Rho-kinase mediated phosphorylation and inactivation of myosin phosphatase MYPT1, accumulation of phosphorylated MLC, actomyosin contraction, cytoskeletal remodeling, and endothelial barrier disruption. Activated Rho-kinase also phosphorylates tau at S262 and S409, leading to tau dissociation from microtubules and microtubule destabilization. This mechanism triggers a positive feedback loop of microtubule-dependent Rho activation. Stabilization of microtubules, reduction of Rho signaling, and attenuation of pulmonary endothelial permeability and acute lung injury may be achieved by stathmin knockdown or stathmin inactivation via cAMP-induced phosphorylation on S16 and S63.
